Reaction: NADH (MNXM10) + CO2 (MNXM13) + H(+) (MNXM1) + 4-Fluorocatechol (MNXM4363) = 5-Fluorocyclohexadiene-cis,cis-1,2-diol-1-carboxylate (MNXM739487) + NAD(+) (MNXM8)
Mass and charge balanced.
Compounds:
- NADH (MNXM10; chebi:57945), C21H27N7O14P2, charge -2, SMILES NC(=O)C1=CN([C@@H]2O[C@H](COP(=O)([O-])OP(=O)([O-])OC[C@H]3O[C@@H](N4C=NC5=C4N=CN=C5N)[C@H](O)[C@@H]3O)[C@@H](O)[C@H]2O)C=CC1
- CO2 (MNXM13; chebi:16526), CO2, charge 0, SMILES O=C=O
- H(+) (MNXM1; mnx:PROTON), H, charge 1, SMILES [H+]
- 4-Fluorocatechol (MNXM4363; chebi:80515), C6H5FO2, charge 0, SMILES OC1=C(O)C=C(F)C=C1
- 5-Fluorocyclohexadiene-cis,cis-1,2-diol-1-carboxylate (MNXM739487; chebi:80521), C7H7FO4, charge 0, SMILES O=C(O)[C@]1(O)C=C(F)C=C[C@H]1O
- NAD(+) (MNXM8; chebi:57540), C21H26N7O14P2, charge -1, SMILES NC(=O)C1=CC=C[N+]([C@@H]2O[C@H](COP(=O)([O-])OP(=O)([O-])OC[C@H]3O[C@@H](N4C=NC5=C4N=CN=C5N)[C@H](O)[C@@H]3O)[C@@H](O)[C@H]2O)=C1

The same reaction in each source database:
- KEGG: 5-Fluorocyclohexadiene-cis,cis-1,2-diol-1-carboxylate + NAD+ <=> 4-Fluorocatechol + NADH + CO2 + H+
- ModelSEED: NAD + 5-Fluorocyclohexadiene-cis,cis-1,2-diol-1-carboxylate = NADH + CO2 + 4-Fluorocatechol

Names: 5-fluorocyclohexadiene-cis,cis-1,2-diol-1-carboxylate:NAD+oxidoreductase (decarboxylating); 5-Fluorocyclohexadiene-cis,cis-1,2-diol-1-carboxylate:NAD+oxidoreductase (decarboxylating); 5-Fluorocyclohexadiene-cis,cis-1,2-diol-1-; R08112; carboxylate:NAD+oxidoreductase (decarboxylating); 1,6-dihydroxycyclohexa-2,4-diene-1-carboxylate dehydrogenase
EC numbers: 1.3.1.25 (1,6-dihydroxycyclohexa-2,4-diene-1-carboxylate dehydrogenase)
Source identifiers: KEGG R08112, ModelSEED rxn07900
MetaNetX MNXR111691
